Pathway: lipid IV(A) biosynthesis
Organism: Aliivibrio fischeri (strain MJ11) (Vibrio fischeri)

Class: Glycolipid biosynthesis

Sub-pathway: lipid IV(A) from (3R)-3-hydroxytetradecanoyl-[acyl-carrier-protein] and UDP-N-acetyl-alpha-D-glucosamine
Step 1 of 6: Acyl-[acyl-carrier-protein]--UDP-N-acetylglucosamine O-acyltransferase, gene lpxA (VFMJ11_2084), UniProt B5F9W4, EC 2.3.1.129
  a (3R)-hydroxyacyl-[ACP] + UDP-N-acetyl-alpha-D-glucosamine = a UDP-3-O-[(3R)-3-hydroxyacyl]-N-acetyl-alpha-D-glucosamine + holo-[ACP] [RHEA:67812]
  Location: Cytoplasm
  Function: Involved in the biosynthesis of lipid A, a phosphorylated glycolipid that anchors the lipopolysaccharide to the outer membrane of the cell.
  Evidence for the pathway: by sequence model
Step 4 of 6: UDP-2,3-diacylglucosamine hydrolase, gene lpxH (VFMJ11_1712), UniProt B5FF31, EC 3.6.1.54
  UDP-2-N,3-O-bis[(3R)-3-hydroxytetradecanoyl]-alpha-D-glucosamine + H2O = 2-N,3-O-bis[(3R)-3-hydroxytetradecanoyl]-alpha-D-glucosaminyl 1-phosphate + UMP + 2 H(+) [RHEA:25213]
  Cofactors: Mn(2+)
  Location: Cell inner membrane; Peripheral membrane protein; Cytoplasmic side
  Function: Hydrolyzes the pyrophosphate bond of UDP-2,3-diacylglucosamine to yield 2,3-diacylglucosamine 1-phosphate (lipid X) and UMP by catalyzing the attack of water at the alpha-P atom. Involved in the biosynthesis of lipid A, a phosphorylated glycolipid that anchors the lipopolysaccharide to the outer membrane of the cell.
  Evidence for the pathway: by sequence model
Step 6 of 6: Tetraacyldisaccharide 4'-kinase, gene lpxK (VFMJ11_A0474), UniProt B5ETK5, EC 2.7.1.130
  a lipid A disaccharide + ATP = a lipid IVA + ADP + H(+) [RHEA:67840]
  Evidence for the pathway: by sequence model
